Pathway figure: Canonical and alternative NFKB signaling pathways
Paper: Management of Drug Resistance in Mantle Cell Lymphoma. Gaël Roué, et al. Cancers (Basel). 2020 Jun;12(6):1565. PMC7352245, F3
Candidate Homo sapiens genes, from OCR of the figure and alias matching: BCR, CD40, LTBR, LYN, BIRC2, BIRC3, BTK, SYK, TRAF2, TRAF3, CARD11, BCL10, NFKB1, RELA, RELB, CD79A, CD79B
Candidate Mus musculus genes, from OCR of the figure and alias matching: Bcr, Cd40, Ltbr, Lyn, Birc2, Btk, Syk, Traf2, Traf3, Card11, Bcl10, Nfkb1, Rela, Relb, Cd79a, Cd79b

Caption: Canonical and alternative NF-κB signaling pathways. Canonical pathway is triggered by toll-like receptors (TLRs), pro-inflammatory cytokines such as IL1 and TNFα receptor, and CD40. It relies on inducible degradation of IκBs, particularly IκBα, leading to nuclear translocation of various NF-κB complexes, predominantly the p50/RelA dimer. Non-canonical NF-κB pathway relies on phosphorylation-induced p100 processing, which is triggered by signals from a subset of tumor necrosis factor α (TNFα) receptor (TNFR) members. This pathway is dependent on NF-κB-inducing kinase (NIK) and IκB kinase (IKK)α and mediates the activation of RelB/p52 complexes. Proteins potentially mutated in MCL are highlighted with a yellow star.
